Eleclazine (USAN/INN)
KEGG drug D11155

Properties:
Formula: C21H16F3N3O3
Exact mass: 415.1144
Mol weight: 415.36

Efficacy:
Antiarrhythmic, Anti-ischemic, Sodium channel blocker

Targets:
SCN1A
SCN2A
SCN3A
SCN4A
SCN5A
SCN8A
SCN9A
SCN10A
SCN11A

Pathways of the targets:
Adrenergic signaling in cardiomyocytes (hsa04261)

Classification:
Target-based classification of drugs > Ion channels > Voltage-gated ion channels > Sodium channels > SCN1A
Target-based classification of drugs > Ion channels > Voltage-gated ion channels > Sodium channels > SCN2A
Target-based classification of drugs > Ion channels > Voltage-gated ion channels > Sodium channels > SCN3A
Target-based classification of drugs > Ion channels > Voltage-gated ion channels > Sodium channels > SCN4A
Target-based classification of drugs > Ion channels > Voltage-gated ion channels > Sodium channels > SCN5A
Target-based classification of drugs > Ion channels > Voltage-gated ion channels > Sodium channels > SCN8A
Target-based classification of drugs > Ion channels > Voltage-gated ion channels > Sodium channels > SCN9A
Target-based classification of drugs > Ion channels > Voltage-gated ion channels > Sodium channels > SCN10A
Target-based classification of drugs > Ion channels > Voltage-gated ion channels > Sodium channels > SCN11A

Cross-references:
CAS: 1443211-72-0
PubChem: 376219079
